A compound

Properties:
Formula: C9H11NO2
Exact mass: 165.0790
Mol weight: 165.19

Classification:
Pesticides > Pesticides > Insecticides > Carbamate insecticides

Name of this compound: Metolcarb
KEGG compound C18747
Also called: Tsumacide; MTMC

Cross-references:
CAS: 1129-41-5
PubChem: 124489421
